Text mining of the figure suggests these Homo sapiens genes: AKT1, AKT2, AKT3, KEAP1, GABPA, NFE2L2, PRKAA1, PRKAA2, PRKAB1, PRKAB2, PRKAG1, PRKAG2, PRKAG3, HMOX1, SOD2, SOD2-OT1

Caption: The Keap1-Nrf2 antioxidant signaling pathway. Under basal conditions, Nrf2 is degraded by Keap1. However, the Keap1–Nrf2 complex is disrupted under OS, allowing Nrf2 to enter the nucleus. There, Nrf2 binds to ARE and triggers the expression of CAT, PRDX1, SOD, and HO-1 to neutralize the effects of OS and promote survival under suboptimal environmental conditions
Paper: Overview of Nrf2 as a target in ovary and ovarian dysfunctions focusing on its antioxidant properties. Taha Ghantabpour, et al. J Ovarian Res. 2025;18(NA). PMC11929342, F2
Pathway figure: Keap1-Nrf2 antioxidant signaling pathway
